Curated chemical-gene interactions, Comparative Toxicogenomics Database
Organism: Gallus gallus

Interactions in context:
- the compound inhibits the reaction [[6-fluorotestosterone co-treated with Norgestrel] binds to and results in increased activity of AR protein] (PMID 33049310)
- the compound binds to and results in increased activity of ESR1 protein (PMID 33049310)

Compound: bromuconazole (MeSH C573694)
